Pathway: chorismate biosynthesis
Organism: Plasmodium vivax (strain Salvador I)

Class: Metabolic intermediate biosynthesis

Sub-pathway: chorismate from D-erythrose 4-phosphate and phosphoenolpyruvate
Step 7 of 7: Chorismate synthase, gene CS, UniProt A5K264, EC 1.5.1.38, 4.2.3.5
  5-O-(1-carboxyvinyl)-3-phosphoshikimate => chorismate + phosphate [RHEA:21020] PMID:31381947
  FMN + NADPH + 2 H(+) => FMNH2 + NADP(+) [RHEA:21624] PMID:31381947
  Location: Cytoplasm, cytosol
  Evidence for the pathway: by similarity
